E2 conjugating enzyme
Type: protein family
Organism: Homo sapiens
Identifier: SIGNOR-PF105
Members: UBE2L5, UBE2C, UBE2L6, UBE2A, UBE2D1, UBE2E1, UBE2G2, UBE2D3, UBE2M, UBE2K, UBE2N, UBE2G1, UBE2H, UBE2D2, UBE2B, UBE2I, UBE2L3, UBE2V1, UBE2V2, UBE2S, UBE2NL, UBE2U, UBE2R2, UBE2Q1, UBE2J2, UBE2Q2, UBE2E3, UBE2W, UBE2E2, UBE2Z, UBE2T, BIRC6, UBE2D4, UBE2J1

Curated causal relations that act on it:
- Ub:E1 (UBA1 substrate) (complex: UBA1, Ubiquitin) up-regulates the activity of E2 conjugating enzyme (protein family) by ubiquitination.
  Evidence (PMID 34199813; Homo sapiens): The ubiquitination process is mediated sequentially by three classes of enzymes consisting of a Ub-activating enzyme E1, a Ub-conjugating enzyme E2, and a Ub ligase E3. Ub is first activated by E1 in an adenosine 5′-triphosphate (ATP)-dependent manner t
- Ub:E1 (UBA6 substrate) (complex: UBA6, Ubiquitin) up-regulates the activity of E2 conjugating enzyme (protein family) by ubiquitination.
  Evidence (PMID 34199813; Homo sapiens): The ubiquitination process is mediated sequentially by three classes of enzymes consisting of a Ub-activating enzyme E1, a Ub-conjugating enzyme E2, and a Ub ligase E3. Ub is first activated by E1 in an adenosine 5′-triphosphate (ATP)-dependent manner t